Automatic matches of the figure's words to Homo sapiens gene names (unchecked): SMAD4, ACTA2, SMAD2, SMAD3
Automatic matches of the figure's words to Mus musculus gene names (unchecked): Smad4, Acta2, Smad2, Smad3, Om

Caption: The therapeutic effects of HF-MSCs on LC involves multiple mechanisms. On the one hand, they can migrate to the injured liver and differentiate into hepatocyte-like cells. On the other hand, HF-MSCs can inhibit the TGF-β/Smad pathway and thus inhibit the activation of HSCs, reducing collagen fibers and reversing cirrhosis.
Paper: From hair to liver: emerging application of hair follicle mesenchymal stem cell transplantation reverses liver cirrhosis by blocking the TGF-β/Smad signaling pathway to inhibit pathological HSC activation. Qi Liu, et al. PeerJ. 2022;10:e12872. PMC8855721, F7
Pathway figure: Potential mechanism of the effects of HF-MSCs in the treatment of LC
